probable acetyltransferase (PA3368)

Organism: Pseudomonas aeruginosa PAO1
Location: Unknown
Specific function: N-acetyltransferase activity

Gene Ontology:
Function: N-acetyltransferase activity